Caption: The remainder of the 52 cascades are available in – ,–. In some cases, a number of cascades were demonstrated with different R groups, for which we have chosen a single example, highlighted in blue. Pathway rankings by RetroBioCat using a maximum of 4 steps and either the default scoring weights, or default weights but with the weight for number of steps with literature precedent set to zero, are shown. Pathways are marked as identified even where RetroBioCat suggests additional steps. * indicates pathways where the data from the relevant paper has not been added to the database of literature precedent reactions in RetroBioCat. TDL: thiamine-dependent lyase, TA: transaminase, TPL: tyrosine phenol lyase, TAL: tyrosine ammonia lyase, DC: decarboxylase, P450: cytochrome P450, ADH: alcohol dehydrogenase, AmDH: amine dehydrogenase, IRED: imine reductase, PPM: phosphopentomutase, PNP: purine nucleoside phosphorylase, AlOx: alcohol oxidase, BVMO: Baeyer-Villiger monooxygenase, CAR: carboxylic acid reductase, ERED: ene reductase, CMT: C-methyltransferase, AAD: amino acid deaminase, AADH: amino acid dehydrogenase, PAL: phenylalanine ammonia lyase, AmOx: amine oxidase, TrpS: tryptophan synthase, ThDP: thiamine diphosphate, ATP: Adenosine triphosphate, NADP: Nicotinamide adenine dinucleotide phosphate.
Paper: RetroBioCat as a computer-aided synthesis planning tool for biocatalytic reactions and cascades. William Finnigan, et al. Nat Catal. ;4(2):98-104. PMC7116764, F4
Pathway figure: An example selection of some of the biocatalytic cascades identified in the literature and used as a test-set for Pathway explorer
